acacetin biosynthesis

Organisms with evidence: Robinia pseudoacacia
Source: PlantCyc 17.0

Reaction steps:
1. S-adenosyl-L-methionine + apigenin => H+ + S-adenosyl-L-homocysteine + acacetin (EC 2.1.1.75; APIGENIN-4-O-METHYLTRANSFERASE-RXN)
   enzyme: apigenin 4'-O-methyltransferase [Robinia pseudoacacia], gene not recorded; inhibited by S-adenosyl-L-homocysteine
   enzyme: apigenin 4'-O-methyltransferase [Dianthus caryophyllus], gene not recorded (protein flavonoid 4'-O-methyltransferase); inhibited by iodoacetamide, mercuriphenyl acetate; evidence: PMID 12899699. Note: A O-methyltransferase activity which specifically O-methylated the 4'-position (B-ring) of flavonoids was identified, purified to homogeneity and characterized from tissues of Dianthus caryophyllus. The activity of the flavonoid 4'-O-methyltransferase was inducible and increased significantly after tissue inoculation with the phytopathogenic fungus Fusarium oxysporum f. sp. Dianthi (Fod). The 4'-O-methyltransferase did not act on hydroxybenzoic acids and hydroxycinnamic acids and also showed no activity with flavonoid substrates having an contiguous hydroxyl group next to the hydroxylated 4'-position such as quercetin. The best in vitro substrate for the flavonoid 4'-O-methyltransferase was kaempferol yielding kaempferide followed by apigenin producing acacetin. With considerably lower efficiency genistein was accepted as substrate forming biochanin-A. However, the unusual activity of an OMT with isoflavones and the observed methylation at the 4'-position of polyglycosylated derivatives of kaempferol emphasizes the importance of the sole hydroxyl group at 4' for substrate recognition and binding. The enzyme reaction was characterized as a bi-substrate reaction indicating a Ping-Pong mechanism. The enzyme was proposed to be involved in plant defense rather than playing a structural role as it catalyzes kaempferide an precursor of the Dianthus phytoalexin kaempferide triglycoside.

Identifier: PWY-5119
Pathway class: Flavone Biosynthesis
Linked pathways: apigenin -> luteolin biosynthesis
Expected taxonomic range: Magnoliopsida
References: PMID 10514305, 10781868, 16450295, 15202555, 14586095, 2170243, 15246561, 15577216, 15637089, 15686411, 15961179

Summary:
General background: Acacetin, the 4'-O-methylated derivative of apigenin and its glycosides have been found in a number of species across various plant families, most prominently in the asteracea and leguminosae. Acacetin has been employed as folk medicine for a long time displaying manifold pharmaceutical activities. Acacetin has been demonstrated to impair the biosynthesis of eicosanoids (potent biological regulators) by inhibiting the cyclooxygenase involved in the process [PMID 10514305]. Acacetin also interferes with human cytochrom P450's [PMID 10781868], xanthine oxidase [PMID 16450295], it expresses antimycobacterial activity, cytotoxicity [PMID 15202555], antimutagenic activity [PMID 14586095] and acts as superoxide scavenger and antioxidant [PMID 2170243]. Most importantly, acacetin is able to induce cell cycle arrest and apoptosis [PMID 15246561] and is widely used in the research of and remedy for various cancers such as melanogenesis [PMID 15577216], prostate cancer [PMID 15637089] and gastric carcinoma [PMID 15686411]. About the pathway: The 4'-O-methylation of apigenin to produce acacetin has been demonstrated in cell-free extracts of Robinia pseudoacacia, a plant where - following germination - the accumulation of acacetin and related glycosidic derivatives has been observed. In contrast to the widespread 3'- and 5'-methylation of the flavonoid B-ring the 4'-O-methylation is relatively scarce and the knowledge about the catalyzing enzyme(s) is rather limited. Similar to the formation of acacetin (this pathway) the biosynthesis of ponciretin (ponciretin biosynthesis) is also catalyzed by a 4'-O-methyltransferase with a somewhat lower specificity towards accepted substrates. In contrast to the methyltransferase involved in ponciretin biosynthesis the 4'-O-methyltransferase forming acacetin clearly prefers apigenin over naringenin [PMID 15961179]. In order to determine in what respects those enzymes differ further research needs to be done.
